Regulon: YvcP regulon
Species: Paenibacillus sp. JDR-2
Database: RegPrecise 3
Biological process: Bacitracin resistance
Effector: YvcQ, sensor histidine kinase
Regulator family: OmpR
Regulator locus tag: Pjdr2_4845
Regulog: YvcP - Bacillales
Regulator type: Transcription factor
Regulation mode: activator
Size: 2 genes in 1 operons
Method: comparative genomics reconstruction; positions are relative to the first gene's start codon

Regulated operons:
Operon yvcR-yvcS
  Site: TGACAAA-(2)-CGTAAGA at -123 (score 6.2)
  yvcR (Pjdr2_4843): ABC transporter ATP-binding protein YvcR
  yvcS (Pjdr2_4842): ABC transporter permease protein YvcS
